Regulon: AP3 regulon
Organism: Arabidopsis thaliana
Source: PlantRegMap
Regulator gene: AT3G54340, K-box region and MADS-box transcription factor family protein

Targets (1):
- AP3 (AT3G54340), K-box region and MADS-box transcription factor family protein: FunTFBS, literature, motif, motif_CE, motif_DGF (seedling)
